Inbakicept (USAN/INN)
KEGG drug D11747

[Properties]
- Formula: C2980H4624N800O894S28
- Exact mass: 66817.3138
- Mol weight: 66859.30
- Type: Peptide
- Sequence: ITCPPPMSVE HADIWVKSYS LYSRERYICN SGFKRKAGTS SLTECVLNKA TNVAHWTTPS LKCIREPKSC DKTHTCPPCP APELLGGPSV FLFPPKPKDT LMISRTPEVT CVVVDVSHED PEVKFNWYVD GVEVHNAKTK PREEQYNSTY RVVSVLTVLH QDWLNGKEYK CKVSNKALPA PIEKTISKAK GQPREPQVYT LPPSRDELTK NQVSLTCLVK GFYPSDIAVE WESNGQPENN YKTTPPVLDS DGSFFLYSKL TVDKSRWQQG NVFSCSVMHE ALHNHYTQKS LSLSPGK (Disulfide bridge: 3-45, 29-63, 76-76', 79-79', 111-171, 217-275, 3'-45', 29'-63', 111'-171', 217'-275')

[Efficacy]
- Antineoplastic

[Targets]
- PDL1 (CD274)
- IL15RA (CD215)

[Pathways of the targets]
- Cytokine-cytokine receptor interaction (hsa04060)
- Cell adhesion molecule (CAM) interaction (hsa04514)
- JAK-STAT signaling pathway (hsa04630)
- Pathways in cancer (hsa05200)

[Class]
- Antineoplastic
- DG02938  Immune checkpoint inhibitor

[Classification]
- Drug groups > Antineoplastic > DG02938  Immune checkpoint inhibitor
- Target-based classification of drugs > Signaling molecules and receptors > Cytokine receptors > Interleukin receptors > IL15RA (CD215)
- Target-based classification of drugs > Cell surface molecules and ligands > Other cell surface molecules > Immune checkpoints > PDL1 (CD274)

[Comment]
- Product (mixture): D12888<US>

[Cross-references]
- CAS: 2135939-52-3
- PubChem: 405226613
